Pathway: L-histidine biosynthesis
Organism: Vibrio vulnificus (strain CMCP6)

Class: Amino-acid biosynthesis

Sub-pathway: L-histidine from 5-phospho-alpha-D-ribose 1-diphosphate
Step 1 of 9: ATP phosphoribosyltransferase, gene hisG (VV1_2920), UniProt Q8D8P9, EC 2.4.2.17
  1-(5-phospho-beta-D-ribosyl)-ATP + diphosphate = 5-phospho-alpha-D-ribose 1-diphosphate + ATP [RHEA:18473]
  Cofactors: Mg(2+)
  Regulation: Feedback inhibited by histidine.
  Location: Cytoplasm
  Evidence for the pathway: by sequence model
Step 2 of 9: Histidine biosynthesis bifunctional protein HisIE, gene hisI (VV1_2913), UniProt Q8D8Q6, EC 3.5.4.19, 3.6.1.31
  1-(5-phospho-beta-D-ribosyl)-ATP + H2O = 1-(5-phospho-beta-D-ribosyl)-5'-AMP + diphosphate + H(+) [RHEA:22828]
  1-(5-phospho-beta-D-ribosyl)-5'-AMP + H2O = 1-(5-phospho-beta-D-ribosyl)-5-[(5-phospho-beta-D-ribosylamino)methylideneamino]imidazole-4-carboxamide [RHEA:20049]
  Location: Cytoplasm
  Evidence for the pathway: by sequence model
Step 3 of 9: Histidine biosynthesis bifunctional protein HisIE, gene hisI (VV1_2913), UniProt Q8D8Q6, EC 3.5.4.19, 3.6.1.31
  1-(5-phospho-beta-D-ribosyl)-ATP + H2O = 1-(5-phospho-beta-D-ribosyl)-5'-AMP + diphosphate + H(+) [RHEA:22828]
  1-(5-phospho-beta-D-ribosyl)-5'-AMP + H2O = 1-(5-phospho-beta-D-ribosyl)-5-[(5-phospho-beta-D-ribosylamino)methylideneamino]imidazole-4-carboxamide [RHEA:20049]
  Location: Cytoplasm
  Evidence for the pathway: by sequence model
Step 4 of 9: 1-(5-phosphoribosyl)-5-[(5-phosphoribosylamino)methylideneamino] imidazole-4-carboxamide isomerase, gene hisA (VV1_2915), UniProt Q8D8Q4, EC 5.3.1.16
  1-(5-phospho-beta-D-ribosyl)-5-[(5-phospho-beta-D-ribosylamino)methylideneamino]imidazole-4-carboxamide = 5-[(5-phospho-1-deoxy-D-ribulos-1-ylimino)methylamino]-1-(5-phospho-beta-D-ribosyl)imidazole-4-carboxamide [RHEA:15469]
  Location: Cytoplasm
  Evidence for the pathway: by sequence model
Step 5 of 9: Imidazole glycerol phosphate synthase subunit HisF, gene hisF (VV1_2914), UniProt Q8D8Q5, EC 4.3.2.10
  5-[(5-phospho-1-deoxy-D-ribulos-1-ylimino)methylamino]-1-(5-phospho-beta-D-ribosyl)imidazole-4-carboxamide + L-glutamine = D-erythro-1-(imidazol-4-yl)glycerol 3-phosphate + 5-amino-1-(5-phospho-beta-D-ribosyl)imidazole-4-carboxamide + L-glutamate + H(+) [RHEA:24793]
  Location: Cytoplasm
  Function: IGPS catalyzes the conversion of PRFAR and glutamine to IGP, AICAR and glutamate. The HisF subunit catalyzes the cyclization activity that produces IGP and AICAR from PRFAR using the ammonia provided by the HisH subunit.
  Evidence for the pathway: by sequence model
Step 5 of 9: Imidazole glycerol phosphate synthase subunit HisH, gene hisH (VV1_2916), UniProt Q8D8Q3, EC 4.3.2.10, 3.5.1.2
  5-[(5-phospho-1-deoxy-D-ribulos-1-ylimino)methylamino]-1-(5-phospho-beta-D-ribosyl)imidazole-4-carboxamide + L-glutamine = D-erythro-1-(imidazol-4-yl)glycerol 3-phosphate + 5-amino-1-(5-phospho-beta-D-ribosyl)imidazole-4-carboxamide + L-glutamate + H(+) [RHEA:24793]
  L-glutamine + H2O = L-glutamate + NH4(+) [RHEA:15889]
  Location: Cytoplasm
  Evidence for the pathway: by sequence model
Step 6 of 9: Histidine biosynthesis bifunctional protein HisB, gene hisB (VV1_2917), UniProt Q8D8Q2, EC 3.1.3.15, 4.2.1.19
  D-erythro-1-(imidazol-4-yl)glycerol 3-phosphate = 3-(imidazol-4-yl)-2-oxopropyl phosphate + H2O [RHEA:11040]
  L-histidinol phosphate + H2O = L-histidinol + phosphate [RHEA:14465]
  Cofactors: Mg(2+), Zn(2+)
  Location: Cytoplasm
  Evidence for the pathway: by sequence model
Step 7 of 9: Histidinol-phosphate aminotransferase, gene hisC (VV1_2918), UniProt Q8D8Q1, EC 2.6.1.9
  L-histidinol phosphate + 2-oxoglutarate = 3-(imidazol-4-yl)-2-oxopropyl phosphate + L-glutamate [RHEA:23744]
  Cofactors: pyridoxal 5'-phosphate
  Evidence for the pathway: by sequence model
Step 8 of 9: Histidine biosynthesis bifunctional protein HisB, gene hisB (VV1_2917), UniProt Q8D8Q2, EC 3.1.3.15, 4.2.1.19
  D-erythro-1-(imidazol-4-yl)glycerol 3-phosphate = 3-(imidazol-4-yl)-2-oxopropyl phosphate + H2O [RHEA:11040]
  L-histidinol phosphate + H2O = L-histidinol + phosphate [RHEA:14465]
  Cofactors: Mg(2+), Zn(2+)
  Location: Cytoplasm
  Evidence for the pathway: by sequence model
Step 9 of 9: Histidinol dehydrogenase, gene hisD (VV1_2919), UniProt Q8D8Q0, EC 1.1.1.23
  L-histidinol + 2 NAD(+) + H2O = L-histidine + 2 NADH + 3 H(+) [RHEA:20641]
  Cofactors: Zn(2+)
  Evidence for the pathway: by sequence model
